MNXR179464: RXN-527

Reaction: 2-oxoglutarate + (2R,3R)-dihydroquercetin + O2 = CO2 + succinate + CPD-520
Not balanced or not checked.
Compounds:
- 2-oxoglutarate (MNXM1368744; chebi:16810), C5H4O5, charge -2, SMILES O=C([O-])CCC(=O)C(=O)[O-]
- (2R,3R)-dihydroquercetin (MNXM1370060; chebi:17948), C15H12O7, charge 0, SMILES O=C1C2=C(O)C=C(O)C=C2O[C@H](C2=CC=C(O)C(O)=C2)[C@H]1O
- O2 (MNXM735438; chebi:15379), O2, charge 0, SMILES O=O
- CO2 (MNXM13; chebi:16526), CO2, charge 0, SMILES O=C=O
- succinate (MNXM25; chebi:30031), C4H4O4, charge -2, SMILES O=C([O-])CCC(=O)[O-]
- CPD-520 (MNXM507048; seedM:cpd29736)

The same reaction in each source database:
- ModelSEED rxn30852 (RXN-527; reac_811): O2 + 2-Oxoglutarate + Taxifolin = CO2 + Succinate + CPD-520
